A lipid-related gene of Macaca mulatta (LIPID MAPS Proteome Database).

Similarity: Belongs to the G-protein coupled receptor 1 family.
KEGG pathways: Calcium signaling pathway; Neuroactive ligand-receptor interaction
GO function: prostaglandin F receptor activity (IEA)
GO process: calcium-mediated signaling using intracellular calcium source (IEA); negative regulation of apoptotic process (IEA); response to lipopolysaccharide (IEA)
GO component: cytoplasm (IEA); extracellular region (IEA); integral component of membrane (IEA); plasma membrane (IEA)
Domains: G protein-coupled receptor, rhodopsin-like; GPCR, rhodopsin-like, 7TM; Prostaglandin F receptor; Prostanoid receptor

Together, these records describe PTGFR, prostaglandin F receptor (FP) (Macaca mulatta).